Caption: Activation of the Hh signaling pathway results in the activation of SMO and migration of GLI into nucleus. Hh, Hedgehog; SMO, Smoothened; GLI, glioma-associated oncogene homolog; PTCH, Patched; Sufu, Suppressor of fused; STK3, serine/threonine kinase 3.
Paper: Antagonism between Hedgehog and Wnt signaling pathways regulates tumorigenicity. Mei Ding, et al. Oncol Lett. 2017 Dec;14(6):6327-6333. PMC5770609, F1
Pathway figure: Activation of the Hh signaling pathway results in the activation of SMO and migration of GLI into nucleus
